# Selenoproteins
Organism: Homo sapiens
Source: HGNC, mainclass

Members (25):
DIO1, DIO2, DIO3, GPX1, GPX2, GPX3, GPX4, GPX6, MSRB1, SELENOF, SELENOH, SELENOI, SELENOK, SELENOM, SELENON, SELENOO, SELENOP, SELENOS, SELENOT, SELENOV, SELENOW, SEPHS2, TXNRD1, TXNRD2, TXNRD3